Organism: Mus musculus
Source: PhosphoSitePlus regulatory sites

Modified sites with a known effect (8):
- T161 phosphorylation: VKALDFRtPAKAKLI | domain 7tm_1 | function: receptor desensitization, altered | PMID 11861651
- Y318 phosphorylation: SSLNPVLyAFLDENF | domain 7tm_1 | function: activity, induced; receptor internalization, altered | PMID 10925143
- S344 phosphorylation: CGRQEPGsLRRPRQA | function: receptor desensitization, altered; receptor internalization, altered | PMID 11085981
- T352 phosphorylation: LRRPRQAtTRERVTA | function: intracellular localization | PMID 21220103
- T353 phosphorylation: RRPRQATtRERVTAC | function: protein degradation; intracellular localization; receptor internalization, altered | PMID 10701775; 21220103
- T358 phosphorylation: ATTRERVtACTPSDG | function: receptor desensitization, altered; intracellular localization; receptor internalization, altered | PMID 10973976; 21220103
- T361 phosphorylation: RERVTACtPSDGPGG | function: intracellular localization | PMID 21220103
- S363 phosphorylation: RVTACTPsDGPGGGA | function: receptor internalization, induced; receptor desensitization, induced; receptor desensitization, altered; intracellular localization; receptor internalization, altered | PMID 10973976; 19014372; 21220103

Protein: Oprd1 (opioid receptor, delta 1)
Protein type: GPCR, family 1; Membrane protein, integral; Membrane protein, multi-pass; Receptor, GPCR
UniProt: P32300
